Drug: Brotizolam (JP19/USAN/INN)
KEGG drug D01744
Also called: Lendormin (TN)

## Properties
Formula: C15H10BrClN4S
Exact mass: 391.9498
Mol weight: 393.69

## Efficacy
Sedative-hypnotic

## Pathways of the targets
Neuroactive ligand-receptor interaction (hsa04080)
GABAergic synapse (hsa04727)

## Metabolism
Enzyme: CYP3A4

## Class
Neuropsychiatric agent
DG01835  Benzodiazepine sedative-hypnotics
DG03202  Hypnotic
DG01567  GABA-A receptor agonist
Metabolizing enzyme substrate
DG01633  CYP3A/CYP3A4 substrate
DG02913  CYP3A4 substrate

## Classification
Anatomical Therapeutic Chemical (ATC) classification > N NERVOUS SYSTEM > N05 PSYCHOLEPTICS > N05C HYPNOTICS AND SEDATIVES > N05CD Benzodiazepine derivatives > N05CD09 Brotizolam
Therapeutic category of drugs in Japan > 1  Agents affecting nervous system and sensory organs > 11  Agents affecting central nervous system > 112  Hypnotics and sedatives, anxiolytics > 1124  Benzodiazepins
Drug groups > Neuropsychiatric agent > DG01835  Benzodiazepine sedative-hypnotics
Drug groups > Neuropsychiatric agent > DG03202  Hypnotic
Drug groups > Neuropsychiatric agent > DG01567  GABA-A receptor agonist
Drug groups > Metabolizing enzyme substrate > DG01633  CYP3A/CYP3A4 substrate > DG02913  CYP3A4 substrate
Target-based classification of drugs > Ion channels > Ligand-gated ion channels > GABA (ionotropic) > GABR
Drugs listed in the Japanese Pharmacopoeia > Chemicals
Drug metabolizing enzymes and transporters [br08309.html] > Drug metabolizing enzymes
Narcotics and psychotropics in Japan [br08308.html] > Psychotropics by Cabinet order Article 3 (78 substances)

## Comment
Benzodiazepine derivative (thienodiazepine)
Therapeutic category: 1124
ATC code: N05CD09
Product: D01744<JP>

## Cross-references
CAS: 57801-81-7
PubChem: 7848807
ChEBI: 31308
LigandBox: D01744
J-GLOBAL: J31.878G
